Complex: DVL1-RYK complex
Species: Homo sapiens
Database: CORUM
Functions: Wnt signaling pathway
Cell line: 293T cells
Purification: coimmunoprecipitation
Reference: PMID 15454084

Subunits (2):
- DVL1 (dishevelled segment polarity protein 1): Segment polarity protein dishevelled homolog DVL-1
- RYK (receptor like tyrosine kinase): Tyrosine-protein kinase RYK
